Metabolic scheme depicting the involvement of different types of PLA2s in oxidative signaling pathways leading to neuronal impairment and glial cell inflammatory responses
Phospholipases A2 and neural membrane dynamics: Implications for Alzheimer's disease. James C-M. Lee, et al. J Neurochem. ;116(5):813-819. PMC3058290, Fig. 1

A metabolic scheme depicting the involvement of different types of PLA2s in oxidative signaling pathways leading to neuronal impairment and glial cell inflammatory responses. This scheme is based on recent findings that in neurons and glial cells, specific cell surface receptors are coupled to the NADPH oxidase pathway in producing ROS and stimulation of protein kinases important in the activation of cPLA2 and release of AA. cPLA2 can target intracellular membranes and alter membrane physical properties and dynamics, including impairment of mitochondrial membrane, which triggers more ROS production and initiation of apoptotic processes. Although not well understood, these events may explain the underlying causes for the cytotoxic effects of Aβ. As shown in Box A, the NADPH oxidase pathway can also impact the NF-κB pathway induced by cytokines, and enhance inflammatory responses in glial cells. Box B: iPLA2s are abundant in neural cells and is considered a major source for the release of DHA. DHA is linked to production of neuroprotectin D1 (NPD1), a neuroprotective agent.
